Candidate Homo sapiens genes, from OCR of the figure and alias matching: MSC, SGPP1, JAK2

Caption: Comparative metabolic dysregulation in myeloproliferative neoplasms. This schematic illustrates the distinct yet convergent metabolic reprogramming in MM and PV, highlighting the central role of sphingolipid metabolism. In the MM module (A) the bone marrow microenvironment—comprising malignant plasma cells, mesenchymal stromal cells (MSCs), and adipocytes—exhibits dysregulated sphingolipid metabolism. Key alterations include GFI1-mediated suppression of SGPP1, leading to accumulation of S1P, which promotes tumor cell survival via p53-independent mechanisms (Petrusca et al., 2022b). Concurrent perturbations in energy metabolism (e. g., ATP production) support MM progression. In the PV module (B) driven by JAK2 mutation, metabolic dysregulation involves aberrant sphingolipid, fatty acid, and amino acid pathways, fostering erythroid proliferation (Wang et al., 2022). This schematic incorporates icons from El-Jayawant (“Bone_marrow”, “plasma_cell”; CC-BY 4.0 Unported https://creativecommons.org/licenses/by/4.0/), Xi-Chen (“Morula_embryo”; CC0 https://creativecommons.org/publicdomain/zero/1.0/), and Servier Medical Art (“Adipocyte-2”, “mitochondrium-blue”, “venous-thrombosis-4”; CC-BY 3.0 Unported https://creativecommons.org/licenses/by/3.0/). All icons were reproduced exactly without modification
Paper: Sphingolipid metabolism and hematologic disorders: current understanding and future directions. Zheshu Kuang, et al. Front Physiol. 2026 May 29;17(NA). PMC13259770, F5
Pathway figure: Comparative metabolic dysregulation in myeloproliferative neoplasms
